# NCK1
Type: protein
Organism: Homo sapiens
Identifier: P16333
Protein name: SH2/SH3 adapter protein NCK1

Curated causal relations that act on it:
EGFR (Epidermal growth factor receptor) up-regulates NCK1 (indirect).
  Evidence (PMID 9362449; Homo sapiens; Nck interacts witn ErbB1 through SH2 and SH3 domains): We found that nck does not directly bind to egf receptor, instead it binds via its sh2 domain to a 62 kda phosphotyrosine protein

CBLB (E3 ubiquitin-protein ligase CBL-B) up-regulates the activity of NCK1 by binding.
  Evidence (PMID 16503409; Homo sapiens, T-lymphocyte): Activated Cbl and Cbl-b interacted with Crk-L, Zap-70, Nck, PLC-gamma

EGFR (Epidermal growth factor receptor) up-regulates the activity of NCK1 by binding.
  Evidence (PMID 1333047; Mus musculus, NIH-3T3 cell): We show that epidermal growth factor or platelet-derived growth factor stimulation of intact human or murine cells leads to phosphorylation of Nck protein on tyrosine, serine, and threonine residues

PDGFRB (Platelet-derived growth factor receptor beta) up-regulates NCK1 by binding.
  Evidence (PMID 10026169; Homo sapiens): Growth factor binding to receptor protein tyrosine kinases (r-ptks)1 induces their dimerization and trans-phosphorylation, creating docking sites for proteins containing sh2 and ptb protein interaction domains. Nck binds to the pdgf and egfr receptors (figure 3c).

ABL1 (Tyrosine-protein kinase ABL1) up-regulates NCK1 by phosphorylation at Tyr105 (VDPGERLyDLNMPAY).
  Evidence (PMID 22327338; Homo sapiens): Activated c-abl reduces the amplitude of mitogen-activated protein kinases (erk1/2, jnks and p38) activation in a dose-dependent manner by a negative feedback mechanism. By analysis of the adaptor proteins nck1 and grb2 mutants we further show that the negative loop on p38 is mediated by c-abl phosphorylation at tyrosine 105 of the adaptor protein nck1

CD3 (complex: CD3D, CD3E, CD3G, CD247) up-regulates the activity of NCK1 by relocalization.
  Evidence (PMID 12110186; Homo sapiens): We present strong evidence that ligand engagement of TCR-CD3 induces a conformational change that exposes a proline-rich sequence in CD3ϵ and results in recruitment of the adaptor protein Nck.

CD3E (T-cell surface glycoprotein CD3 epsilon chain) up-regulates the activity of NCK1 by relocalization.
  Evidence (PMID 12110186; Homo sapiens, JURKAT cell): We present strong evidence that ligand engagement of TCR-CD3 induces a conformational change that exposes a proline-rich sequence in CD3ϵ and results in recruitment of the adaptor protein Nck.

EIF2AK2 (Interferon-induced, double-stranded RNA-activated protein kinase) down-regulates the activity of NCK1 by phosphorylation.
  Evidence (PMID 18835251; Homo sapiens): In these assays, we observed that GST–Nck-1 was clearly phosphorylated by GST–PKR while GST was not ( Fig. 4 , upper panels).

CBL (E3 ubiquitin-protein ligase CBL) destabilizes NCK1 by ubiquitination.
  Evidence (PMID 24287595; Homo sapiens): Taken together, these results show that lysine 178 in Nck1 is the acceptor site for ubiquitin transferred by c-Cbl, and that the ubiquitination of Nck1 by c-Cbl is blocked in the presence of synaptopodin.

NCKIPSD (NCK-interacting protein with SH3 domain) acts, with unknown effect, on NCK1 by binding.
  Evidence (PMID 14559906; Homo sapiens): Such phosphorylation of spin90 likely promotes the interaction of the spin90.betapix.wasp complex and nck